One lipid class (a kind of Glycerophosphoserines), from SwissLipids.
SMILES: [NH3+][C@@H](COP([O-])(=O)OCC(COC([*])=O)OC([*])=O)C([O-])=O

This is 1,2-diacylglycero-3-phospho-L-serine.